Reaction: UDPxylose + Zeatin <-> UDP + O-beta-D-Xylosylzeatin (SABIO-RK)
Pathways: Biosynthesis of secondary metabolites; Zeatin biosynthesis
KEGG Reaction: R02119
MetaNetX Reaction: MNXR147525
Rhea Reaction: 14724 14722 14723 14721
MetaCyc Reaction: ZEATIN-O-BETA-D-XYLOSYLTRANSFERASE-RXN

Phaseolus vulgaris: zeatin O-beta-D-xylosyltransferase (EC 2.4.2.40), ZOX1 (P56725). Source: Isolation and partial purification of an enzyme catalyzing the formation of O-xylosylzeatin in Phaseolus vulgaris embryos (PMID 16593839).
  - UDPxylose + Zeatin => O-beta-D-Xylosylzeatin + UDP; tissue embryo; rate law Michaelis-Menten; pH 8, 25 °C; Km(Zeatin) 2e-06 M, concentration(UDPxylose) 0.003 M, concentration(Zeatin) 5e-07 to 3e-06 M
  - Zeatin + UDPxylose => UDP + O-beta-D-Xylosylzeatin; tissue embryo; pH 8, 25 °C; concentration(Zeatin) 5e-06 M, concentration(UDPxylose) 3e-06 to 9.6e-05 M, Km(UDPxylose) 3e-06 M